3-ethylaniline
Homo sapiens, Comparative Toxicogenomics Database, MeSH C514327

Interactions in context:
- NAT2 protein alternative form affects the acetylation of 3-ethylaniline (PMID 33136180)
